CYP710A2, cytochrome P450 710A2 (Arabidopsis thaliana)

Lipid-related gene in the LIPID MAPS Proteome Database (LMP010070). Gene ID 818012. UniProt O64698.

Synonyms: cytochrome P450; F13P17.22; family 710; polypeptide 2; subfamily A
Alternate names: cytochrome P450 710A2
EC Number: 1.14.-.-
Summary: Encodes a protein with C22-sterol desaturase activity. The enzyme was shown to catalyze the conversion of both 24-epi-campesterol and β-sitosterol to brassicasterol and stigmasterol, respectively, in the presence of NADPH.
Cofactor: Name=heme; Xref=ChEBI:CHEBI:30413; Evidence={ECO:0000250};
Disruption Phenotype: No visible phenotype under normal growth conditions, but production of brassicasterol is abolished. {ECO:0000269 PubMed:16531502}.
Function: Required to form the C-22 double bond in the sterol side chain. Possesses in vitro C-22 desaturase activity toward 24-epi- campesterol and beta-sitosterol and produces brassicasterol and stigmasterol, respectively. {ECO:0000269 PubMed:16531502}.
Pathway: Steroid biosynthesis; sterol biosynthesis.
Similarity: Belongs to the cytochrome P450 family. {ECO:0000305}.
Subcellular Location: Membrane {ECO:0000305}; Single-pass membrane protein {ECO:0000305}.
Tissue Specificity: Expressed in the vascular tissues of roots, shoots, stems and leaves. Expressed in root tips, carpes, siliques and seeds. {ECO:0000269 PubMed:16531502}.
KEGG pathways: Biosynthesis of secondary metabolites; Steroid biosynthesis
BioCyc pathways: plant sterol biosynthesis
GO function: C-22 sterol desaturase activity (IDA); heme binding (IEA); iron ion binding (IEA); monooxygenase activity (IEA)
GO process: sterol biosynthetic process (IEA)
GO component: integral component of membrane (IEA)
Domains: Cytochrome P450; Cytochrome P450, E-class, group I; Cytochrome P450, conserved site